ADGRF4 (G protein-coupled receptor 115)
Signalling relations curated in SPIKE. Organism: Homo sapiens.

- Member of: Adhesion GPCRs (family)